The Kynurenine Pathway
Indoleamine 2,3-dioxygenase and 3OH-kynurenine Modifications are found in the Neuropathology of Alzheimer Disease. David J. Bonda, et al. Redox Rep. ;15(4):161-168. PMC2956440, F1
